Sapienic Acid Metabolism Influences Membrane Plasticity and Protein Signaling in Breast Cancer Cell Lines
Sapienic Acid Metabolism Influences Membrane Plasticity and Protein Signaling in Breast Cancer Cell Lines. Ertan Küçüksayan, et al. Cells. 2022 Jan;11(2):225. PMC8773705, F4

The dual effect of the n-10 fatty acid family in breast cancer cell lines includes (a) the direct interaction with EGFR and activation of this pathway (p-EGFR-AKT-mTOR) and (b) the insertion of n-10 fatty acids in a membrane lipidome with changes to the membrane properties and activation of signaling (p-mTOR and p-AKT).
